Level of organisation: Tissue
Upstream events: Inhibition, Cytochrome P450 enzyme (CYP17A1) activity
Downstream events: Decrease, circulating testosterone levels
Taxa (evidence): mammals (high)
Life stages: All life stages (high)
Sex: Mixed (high)

Name: Reduction, dehydroepiandrosterone
Key event 1610, AOP-Wiki

Part of:
- Inhibition of 17α-hydrolase/C 10,20-lyase (Cyp17A1) activity leads to birth reproductive defects (cryptorchidism) in male (mammals) (AOP 288, as key event)

How it works:
Dehydroepiandrosterone (DHEA) is defined as an obligatory intermediate in sex steroid biosynthesis being the precursor of steroid hormones like testosterone and estradiol.
The synthesis of DHEA is facilitated by the enzyme CYP17A1, which converts the direct precursor 17-OH-pregnenolone into DHEA through the 17,20-lyase reaction. DHEA can be converted by 3-beta-hydroxysteroid dehydrogenase (3-beta-HSD) to androstenedione or through 17-beta-hydroxysteroid dehydrogenase (17-beta-HSD) to androstenediol and finally steroid sulfotransferases can sulfate DHEA into DHEA-S (W. Miller, 1988; W. L. Miller & Auchus, 2011; Naamneh Elzenaty et al., 2022).
All these processes affect levels of DHEA. For instance, a chemically induced reduction in the upstream substrates can result in a decrease in DHEA level, specific enzyme inhibition of the CYP17A1 lyase reaction can decrease DHEA levels, downstream induction of 3-beta-HSD or 17-beta-HSD activity or expression may lead to less DHEA, as well as increased sulfation.

How it is measured or detected:
There is currently (2023) no OECD test guideline for the measurement of DHEA.
DHEA can be fractionated using High Performance Liquid Chromatography. After separation, DHEA levels can be quantified using immunoassays such as ELISA or Radio Immuno Assay (RIA) or mass spectrometry.
Considerations for measurement of hormone levels have been described (ECHA/EFSA, 2018; Stanislaus et al., 2012).

Taxonomic applicability:
This KE is applicable for both sexes, across developmental stage into adulthood, mainly in steroidogenic tissue, but also other tissues.
Taxonomic applicability.
There are species differences in DHEA synthesis, as the upstream lyase reaction, facilitated by CYP17A1, predominantly converts 17-OH-pregnenolone to DHEA in humans and primates, whereas the lyase reaction from 17-OH progesterone to androstenedione mainly takes place in rodents (Lawrence et al., 2022).
Life stage applicability
Fetal and adult adrenal cortex synthesize DHEA. The fetal liver and the placenta also contribute to production, though to a minor degree. Serum DHEA levels are low in early childhood and increase around adrenarche at age 8-10 years (Chatuphonprasert et al., 2018; W. L. Miller & Auchus, 2011).
Sex applicability
DHEA is expressed and essential in both sexes (Chatuphonprasert et al., 2018; W. L. Miller & Auchus, 2011).

References:
Chatuphonprasert, W., Jarukamjorn, K., & Ellinger, I. (2018). Physiology and pathophysiology of steroid biosynthesis, transport and metabolism in the human placenta. In Frontiers in Pharmacology (Vol. 9, Issue SEP). Frontiers Media S.A. https://doi.org/10.3389/fphar.2018.01027
ECHA/EFSA. (2018). Guidance for the identification of endocrine disruptors in the context of Regulations (EU) No 528/2012 and (EC) No 1107/2009. EFSA Journal, 16(6). https://doi.org/10.2903/j.efsa.2018.5311
Gilep, A. A., Sushko, T. A., & Usanov, S. A. (2011). At the crossroads of steroid hormone biosynthesis: The role, substrate specificity and evolutionary development of CYP17. In Biochimica et Biophysica Acta - Proteins and Proteomics (Vol. 1814, Issue 1, pp. 200–209). https://doi.org/10.1016/j.bbapap.2010.06.021
Lawrence, B. M., O’Donnell, L., Smith, L. B., & Rebourcet, D. (2022). New Insights into Testosterone Biosynthesis: Novel Observations from HSD17B3 Deficient Mice. In International Journal of Molecular Sciences (Vol. 23, Issue 24). MDPI. https://doi.org/10.3390/ijms232415555
Miller, W. (1988). Miller_Molecualr Biology of steroid hormone synthesis_1988. Endrocrine Reviews, 9(3).
Miller, W. L., & Auchus, R. J. (2011). The molecular biology, biochemistry, and physiology of human steroidogenesis and its disorders. Endocrine Reviews, 32(1), 81–151. https://doi.org/10.1210/er.2010-0013
Naamneh Elzenaty, R., du Toit, T., & Flück, C. E. (2022). Basics of androgen synthesis and action. In Best Practice and Research: Clinical Endocrinology and Metabolism (Vol. 36, Issue 4). Bailliere Tindall Ltd. https://doi.org/10.1016/j.beem.2022.101665
Stanislaus, D., Andersson, H., Chapin, R., Creasy, D., Ferguson, D., Gilbert, M., Rosol, T. J., Boyce, R. W., & Wood, C. E. (2012). Society of Toxicologic Pathology Position Paper: Review Series: Assessment of Circulating Hormones in Nonclinical Toxicity Studies: General Concepts and Considerations. Toxicologic Pathology, 40(6), 943–950. https://doi.org/10.1177/0192623312444622